Pathway: 3',5'-cyclic GMP degradation
Organism: Plasmodium yoelii

Class: Purine metabolism

Sub-pathway: GMP from 3',5'-cyclic GMP
Step 1 of 1: cGMP-specific 3',5'-cyclic phosphodiesterase gamma, gene PDEgamma, UniProt A0A077YBL0, EC 3.1.4.35
  3',5'-cyclic GMP + H2O = GMP + H(+) [RHEA:16957] PMID:25784701
  Cofactors: a divalent metal cation
  Location: Membrane; Multi-pass membrane protein. Endoplasmic reticulum membrane; Multi-pass membrane protein
  Evidence for the pathway: experimental (PMID:25784701)
